Pathway figure: Construction of a vindoline-producing yeast strain
Paper: Efficient production of vindoline from tabersonine by metabolically engineered Saccharomyces cerevisiae. Tengfei Liu, et al. Commun Biol. 2021;4:1089. PMC8446080, F1

Caption: a Metabolic pathway for the biosynthesis of vindoline/vindorosine from tabersonine. Eight plant-derived enzymes should be functionally expressed in yeast to reconstitute the vindoline biosynthetic pathway. T16H2: tabersonine 16-hydroxylase 2; 16OMT: 16-hydroxytabersonine O-methyltransferase; T3O: tabersonine 3-oxygenase; T3R: tabersonine 3-reductase; NMT: 3-hydroxy-16-methoxy-2,3-dihydrotabersonine-N-methyltransferase; D4H: desacetoxyvindoline-4-hydroxylase; DAT: deacetylvindoline-4-O-acetyltransferase; CPR: cytochrome P450 reductases; 16-OH-tabersonine: 16-hydroxytabersonine; 16-MOH-tabersonine: 16-methoxytabersonine; 3-OH-16-MOH-2,3-2H-tabersonine: 3-hydroxy-16-methoxy-2,3-dihydro-tabersonine; 3-OH-2,3-2H-tabersonine: 3-hydroxy-2,3-dihydro-tabersonine. b Brief engineering strategies for the construction of an efficient S. cerevisiae cell factory for high-yield production of vindoline from tabersonine. Different colors represented CPRs with different origins, e represented the electron transfer between CYPs and CPRs.
